Reaction: AH2 + O2 + pregna-4,9(11)-diene-3,20-dione = A + 9,11alpha-epoxypregn-4-ene-3,20-dione + H2O
Not balanced or not checked.
Compounds:
- AH2 (MNXM1105763; chebi:17499), H4*, charge 0, SMILES [H][*]([H])([H])[H]
- O2 (MNXM735438; chebi:15379), O2, charge 0, SMILES O=O
- pregna-4,9(11)-diene-3,20-dione (MNXM735597; chebi:16744), C21H28O2, charge 0, SMILES CC(=O)[C@H]1CC[C@H]2[C@@H]3CCC4=CC(=O)CC[C@]4(C)C3=CC[C@]12C
- A (MNXM35; chebi:13193), H4*, charge 0, SMILES [H][*]([H])([H])[H]
- 9,11alpha-epoxypregn-4-ene-3,20-dione (MNXM3888; chebi:17206), C21H28O3, charge 0, SMILES CC(=O)[C@H]1CC[C@H]2[C@@H]3CCC4=CC(=O)CC[C@]4(C)[C@]34O[C@@H]4C[C@]12C
- H2O (WATER; mnx:WATER), H2O, charge 0, SMILES [H]O[H]

The same reaction in each source database:
- Rhea: pregna-4,9(11)-diene-3,20-dione + AH2 + O2 = 9,11alpha-epoxypregn-4-ene-3,20-dione + A + H2O

Names: steroid 9alpha-monooxygenase
EC numbers: 1.14.99.24 (steroid 9alpha-monooxygenase)
Source identifiers: Rhea 19557
MetaNetX MNXR166028
